Relations of Homo sapiens ATP5F1C in PhosphoSitePlus, through Pathway Commons

ATP5F1C has its phosphorylation controlled by PRKCA [PMID 19651622, 21983960, 23186163, 23749302, 24275569, 25627689].